RHEA:52132: adenosine-5'-diphospho-5'-[DNA] diphosphatase

Enzyme classification: EC 3.6.1.71, adenosine-5'-diphospho-5'-[DNA] diphosphatase
Equation: a 5'-end adenosine-5'-diphospho-5'-ribonucleoside-2'-deoxyribonucleotide-DNA + H2O = a 5'-end 5'-phospho-ribonucleoside-2'-deoxyribonucleotide-DNA + AMP + 2 H(+)
Participants:
- a 5'-end adenosine-5'-diphospho-5'-ribonucleoside-2'-deoxyribonucleotide-DNA: GENERIC:13182; reactive part adenosine-5'-diphospho-5'-ribonucleotide-(2'-deoxyribonucleotide) residue (CHEBI:136414)
- H2O [water]: CHEBI:15377; formula H2O, charge 0; SMILES O
- a 5'-end 5'-phospho-ribonucleoside-2'-deoxyribonucleotide-DNA: GENERIC:13183; reactive part 5'-phosphate ribonucleotide-(2'-deoxyribonucleotide) residue (CHEBI:136415)
- AMP [adenosine 5'-monophosphate(2−)]: CHEBI:456215; formula C10H12N5O7P, charge -2; SMILES Nc1ncnc2c1ncn2[C@@H]1O[C@H](COP(=O)([O-])[O-])[C@@H](O)[C@H]1O
- 2 x H(+) [hydron]: CHEBI:15378; formula H, charge 1; SMILES [H+]
Reaction SMILES (left to right): *O[C@H]1C[C@H](*)O[C@@H]1COP(=O)([O-])O[C@H]1[C@@H](O)[C@H](*)O[C@@H]1COP(=O)([O-])OP(=O)([O-])OC[C@H]1O[C@@H](N2/C=N\C3=C2N=CN=C3N)[C@H](O)[C@@H]1O.[H]O[H]>>*O[C@H]1C[C@H](*)O[C@@H]1COP(=O)([O-])O[C@H]1[C@@H](O)[C@H](*)O[C@@H]1COP(=O)([O-])[O-].NC1=NC=NC2=C1N=CN2[C@@H]1O[C@H](COP(=O)([O-])[O-])[C@@H](O)[C@H]1O.[H+].[H+]
Status: approved, chemically balanced.
Gene Ontology function: GO:0033699 DNA 5'-adenosine monophosphate hydrolase activity
Cross-references: MetaCyc RXN-17914

Enzymes curated in Swiss-Prot (15 proteins, 15 organisms):
- Gallus gallus (Chicken): APTX, Aprataxin (P61798; experimental; PMID:16964241)
- Homo sapiens (Human): APTX, Aprataxin (Q7Z2E3; experimental; PMID:16964241, PMID:17276982, PMID:24362567, PMID:16547001)
- Mus musculus (Mouse): Aptx, Aprataxin (Q7TQC5; experimental; PMID:16964241)
- Saccharomyces cerevisiae (strain ATCC 204508 / S288c) (Baker's yeast): HNT3, Aprataxin-like protein (Q08702; experimental; PMID:16964241, PMID:24362567)
- Schizosaccharomyces pombe (strain 972 / ATCC 24843) (Fission yeast): hnt3, Aprataxin-like protein (O74859; experimental; PMID:21984210)
- Bos taurus (Bovine): APTX, Aprataxin (Q7YRZ2; by similarity)
- Canis lupus familiaris (Dog) (Canis familiaris): APTX, Aprataxin (P61797; by similarity)
- Ciona intestinalis (Transparent sea squirt) (Ascidia intestinalis): APTX, Aprataxin (P61802; by similarity)
- Danio rerio (Zebrafish) (Brachydanio rerio): aptx, Aprataxin (P61799; by similarity)
- Macaca fascicularis (Crab-eating macaque) (Cynomolgus monkey): APTX, Aprataxin (Q9BGQ0; by similarity)
- Rattus norvegicus (Rat): Aptx, Aprataxin (Q8K4H4; by similarity)
- Sus scrofa (Pig): APTX, Aprataxin (Q7YRZ1; by similarity)
- Takifugu rubripes (Japanese pufferfish) (Fugu rubripes): aptx, Aprataxin (P61800; by similarity)
- Xenopus laevis (African clawed frog): aptx, Aprataxin (Q7T287; by similarity)
- Xenopus tropicalis (Western clawed frog) (Silurana tropicalis): aptx, Aprataxin (P61801; by similarity)

Literature: PMID:16964241, PMID:24362567
